A compound

[Properties]
Formula: C10H18O13P2R2(C5H8O6PR)n

[Reactions]
ATP + this compound <=> AMP + Diphosphate + RNA terminal-2',3'-cyclic-phosphate (R04274, EC 6.5.1.4)
GTP + this compound <=> GMP + Diphosphate + RNA terminal-2',3'-cyclic-phosphate (R10537, EC 6.5.1.5)

Name of this compound: RNA 3'-terminal-phosphate
KEGG compound C03638

[Comment]
Generic compound in reaction hierarchy

[Cross-references]
PubChem: 6421
